2-acetylphloroglucinol acetyltransferase
Rhea reaction RHEA:48236

Enzyme classification: EC 2.3.1.272, 2-acetylphloroglucinol acetyltransferase
Equation: 2 2-acetylphloroglucinol = 2,4-diacetylphloroglucinol + 1,3,5-trihydroxybenzene + H(+)
Left side:
- 2 x 2-acetylphloroglucinol [2',4',6'-trihydroxyacetophenone]: CHEBI:64344; formula C8H8O4, charge 0; SMILES CC(=O)c1c(O)cc(O)cc1O
Right side:
- 2,4-diacetylphloroglucinol [2,4-diacetylphloroglucinol(1−)]: CHEBI:140662; formula C10H9O5, charge -1; SMILES CC(=O)c1c([O-])cc(O)c(C(C)=O)c1O
- 1,3,5-trihydroxybenzene [phloroglucinol]: CHEBI:16204; formula C6H6O3, charge 0; SMILES Oc1cc(O)cc(O)c1
- H(+) [hydron]: CHEBI:15378; formula H, charge 1; SMILES [H+]
Reaction SMILES (left to right): CC(=O)C1=C(O)C=C(O)C=C1O.CC(=O)C1=C(O)C=C(O)C=C1O>>CC(=O)C1=C([O-])C=C(O)C(C(C)=O)=C1O.OC1=CC(O)=CC(O)=C1.[H+]
Status: approved, chemically balanced.
Cross-references: MetaCyc RXN-19597; KEGG R12087

Literature: PMID:22451400
